Caption: Model of how stress may affect the HPG axis through GnIH. (A) Previously, it was known that both GCs and GnIH inhibited the HPG axis independently. These interactions are shown in blue. (B) We propose that GCs released in response to stress act on GnIH via GR to increase the inhibitory actions of GnIH on GnRH secretion and/or pituitary sensitivity, resulting in decreased LH release. Our proposed pathway of GC–GnIH interaction is represented in red, joining the previously established independent effects of GCs and GnIH on reproduction. Arrows represent stimulation; Ts represent inhibition. CNS, central nervous system; PNS, peripheral nervous system.
Paper: Stress increases putative gonadotropin inhibitory hormone and decreases luteinizing hormone in male rats. Elizabeth D. Kirby, et al. Proc Natl Acad Sci U S A. 2009 Jul 7;106(27):11324-11329. PMC2698887, F5
Pathway figure: Model of how stress may affect the HPG axis through GnIH
